Haecon_GEMv05: Drug metabolism (part 1 of 3)
Organism: Haemonchus contortus
531 reactions and 30 genes.

- UDP-glucuronate + 1-hydroxy S-ibuprofen => UDP + 1-hydroxy S-ibuprofen-glucuronide in the endoplasmic reticulum. glucuronidation of 1-hydroxy ibuprofen (EC 2.4.1.17), encoded by V3C99_007068 or V3C99_007540 or V3C99_012650 or V3C99_012940 or V3C99_012941. PMID 9515184.
- 1-hydroxy S-ibuprofen-glucuronide [endoplasmic reticulum] <=> 1-hydroxy S-ibuprofen-glucuronide [cytosol]. 1HIBUPGLUitr, no gene assigned.
- 1-hydroxy S-ibuprofen-glucuronide [cytosol] <=> 1-hydroxy S-ibuprofen-glucuronide [extracellular]. release of 1-hydroxy S-ibuprofen-glucuronide into hepatic vein, no gene assigned. PMID 9515184.
- 1'-OH-midazolam-glucuronide [extracellular] <=> 1'-OH-midazolam-glucuronide [cytosol]. uptake of 1-OH-midazolam-glucuronide into hepatocytes, no gene assigned. PMID 17498391.
- 1'-OH-midazolam-glucuronide [endoplasmic reticulum] <=> 1'-OH-midazolam-glucuronide [cytosol]. 1HMDGLUCitr, no gene assigned.
- 2 CoA + 2 FAD + 2 H2O + 2 NAD+ + 3'-S-hydroxy-pravastatin-CoA => 2 acetyl-CoA + 2 FADH2 + 2 H+ + 2 NADH + O2 + 3'-S-hydroxy-pravastatin-tetranor-CoA in the mitochondria. beta oxidation of 3-S-hydroxy-pravastatin-CoA to tatranor-CoA derivative in hepatocytes, mitochondria (EC 1.3.99.-, 4.2.1.17, 1.1.1.211, 2.3.1.16), encoded by V3C99_002456 or V3C99_005832 or V3C99_013637. PMID 1680649.
- 3'-S-hydroxy-pravastatin-tetranor-CoA [mitochondria] <=> 3'-S-hydroxy-pravastatin-tetranor-CoA [cytosol]. 3HPVSTETCOAitm, no gene assigned.
- 3'-S-hydroxy-pravastatin-tetranor-CoA [peroxisome] <=> 3'-S-hydroxy-pravastatin-tetranor-CoA [cytosol]. 3HPVSTETCOAitx, no gene assigned.
- H2O + 3'-S-hydroxy-pravastatin-tetranor-CoA => CoA + H+ + 3'-S-hydroxy-pravastatin-tetranor in the cytosol. 3HPVSTEThc, no gene assigned.
- ATP [cytosol] + H2O [cytosol] + 3'-S-hydroxy-pravastatin-tetranor [cytosol] => ADP [cytosol] + H+ [cytosol] + Pi [cytosol] + 3'-S-hydroxy-pravastatin-tetranor [extracellular]. efflux of 3-S-hydroxy-pravastatin-tetranor into bile, encoded by V3C99_006669 or V3C99_010198. PMID 16714062, 17177112.
- 3'-S-hydroxy-pravastatin-tetranor [cytosol] <=> 3'-S-hydroxy-pravastatin-tetranor [extracellular]. exit of 3-S-hydroxy-pravastatin-tetranor into hepatic vein, no gene assigned. PMID 1680649, 11192473, 9804052, 16714062, 18563955.
- SAM + 3-hydroxy-acetaminophen => H+ + SAH + 3-methoxy-acetaminophen in the cytosol. formation of 3-methoxy-acetaminophen in hepatocytes, no gene assigned. PMID 6705983, 3936286, 12418493.
- PAPS + SAH + 3-methoxy-acetaminophen => PAP + SAM + sulphate-conjugate-3-methoxy-acetaminophen in the cytosol. sulphation of 3-methoxy-acetaminophen in hepatocytes, no gene assigned. PMID 1026559, 11215692.
- PAP [endoplasmic reticulum] <=> PAP [cytosol]. PAPitr, no gene assigned.
- ATP [cytosol] + H2O [cytosol] + sulphate-conjugate-3-methoxy-acetaminophen [cytosol] => ADP [cytosol] + H+ [cytosol] + Pi [cytosol] + sulphate-conjugate-3-methoxy-acetaminophen [extracellular]. efflux of sulphate-conjugate-3-methoxy-acetaminophen into hepatic vein, no gene assigned. PMID 1026559, 11215692.
- 3-methoxy-acetaminophen [cytosol] <=> 3-methoxy-acetaminophen [endoplasmic reticulum]. 3MEACMPitr, no gene assigned.
- SAH + UDP-glucuronate + 3-methoxy-acetaminophen => SAM + UDP + glucuronide-conjugate of 3-methoxy-acetaminophen in the endoplasmic reticulum. glucuronidation of 3-methoxy-acetaminophen in hepatocytes (EC 2.4.1.17), encoded by V3C99_007068 or V3C99_007540. PMID 1026559, 11215692.
- glucuronide-conjugate of 3-methoxy-acetaminophen [cytosol] <=> glucuronide-conjugate of 3-methoxy-acetaminophen [endoplasmic reticulum]. GLC3MEACPitr, no gene assigned.
- ATP [cytosol] + H2O [cytosol] + 3-hydroxy-acetaminophen [cytosol] => ADP [cytosol] + H+ [cytosol] + Pi [cytosol] + 3-hydroxy-acetaminophen [extracellular]. efflux of 3-OH-acetaminophen into hepatic vein, no gene assigned. PMID 1026559, 11215692.
- H+ + NADPH + O2 + 3-alpha-iso-pravastatin => H2O + NADP+ + 5,6-epoxy-3-alpha-iso-pravastatin in the endoplasmic reticulum. oxidation of 3-alpha-iso-pravastatin to 5,6-epoxy-3-alpha-iso-pravastatin in hepatocytes (EC 1.14.13.-), encoded by V3C99_008127. PMID 9929499, 1680649, 9804052, 11192474.
- 5,6-epoxy-3-alpha-iso-pravastatin [endoplasmic reticulum] <=> 5,6-epoxy-3-alpha-iso-pravastatin [cytosol]. 56EPPVSitr, no gene assigned.
- ATP [cytosol] + H2O [cytosol] + 5,6-epoxy-3-alpha-iso-pravastatin [cytosol] => ADP [cytosol] + H+ [cytosol] + Pi [cytosol] + 5,6-epoxy-3-alpha-iso-pravastatin [extracellular]. efflux of 5,6-epoxy-3-alpha-iso-pravastatin into bile, encoded by V3C99_006669 or V3C99_010198. PMID 16714062, 17177112.
- 5,6-epoxy-3-alpha-iso-pravastatin [cytosol] <=> 5,6-epoxy-3-alpha-iso-pravastatin [extracellular]. exit of 5,6-epoxy-3-alpha-iso-pravastatin into hepatic vein, no gene assigned. PMID 1680649, 11192473, 9804052, 16714062, 18563955.
- 5-hydroxy-fluvastatin-glucuronide [cytosol] <=> 5-hydroxy-fluvastatin-glucuronide [extracellular]. exit of 5-hydroxy-fluvastatin-glucuronide into hepatic vein for excretion in urine, no gene assigned. PMID 8104114, 11368292.
- H2O + 6'-beta-carboxy-simvastatin-lactone form => H+ + 6'-beta-carboxy-simvastatin-acid form in the cytosol. conversion of 6-beta-carboxy simvastatin lactone to acid form (EC 3.1.1.2), encoded by V3C99_006365 or V3C99_006366. PMID 1976071, 9321523.
- ATP [cytosol] + H2O [cytosol] + 6'-beta-carboxy-simvastatin-acid form [cytosol] => ADP [cytosol] + H+ [cytosol] + Pi [cytosol] + 6'-beta-carboxy-simvastatin-acid form [extracellular]. efflux of 6-beta-carboxy-simvastatin-acid form into bile, no gene assigned. PMID 19482594, 16321621, 15497697. ISBN:9780071769396
- 6'-beta-hydroxy-lovastatin lactone form [extracellular] <=> 6'-beta-hydroxy-lovastatin lactone form [cytosol]. uptake of 6-beta-hydroxy-lovastatin by hepatocytes, no gene assigned. PMID 16714062, 19785645.
- H2O + 6'-beta-hydroxy-lovastatin lactone form => H+ + 6'-beta-hydroxy-lovastatin-acid form in the cytosol. conversion of lactone form of 6-beta-hydroxy-lovastatin to acid form (EC 3.1.1.2), encoded by V3C99_006365 or V3C99_006366. PMID 7905377.
- 6'-beta-hydroxy-lovastatin-acid form => 3'-hydroxy-iso-delta-4',5'-hydroxy acid form of lovastatin in the cytosol. acid catalyzed rearrangement of 6-beta-hydroxy-lovastatin-acid form, no gene assigned. PMID 7905377.
- ATP [cytosol] + H2O [cytosol] + 3'-hydroxy-iso-delta-4',5'-hydroxy acid form of lovastatin [cytosol] => ADP [cytosol] + H+ [cytosol] + Pi [cytosol] + 3'-hydroxy-iso-delta-4',5'-hydroxy acid form of lovastatin [extracellular]. release of 3-hydroxy-iso-delta-4,5-hydroxy acid form of lovastatin into bile, encoded by V3C99_006669 or V3C99_010198.
- 6'-beta-hydroxy-lovastatin-acid form [endoplasmic reticulum] <=> 6'-beta-hydroxy-lovastatin-acid form [cytosol]. 6HLVSTACIDitr, no gene assigned.
- 6'-beta-hydroxy-lovastatin lactone form [endoplasmic reticulum] <=> 6'-beta-hydroxy-lovastatin lactone form [cytosol]. 6HLVSTitr, no gene assigned.
- H2O + 6'-beta-hydroxy-methyl-simvastatin-lactone form => H+ + 6'-beta-hydroxy-methyl-simvastatin-acid form in the cytosol. conversion of 6-beta-hydroxy-methyl simvastatin lactone to acid form (EC 3.1.1.2), encoded by V3C99_006365 or V3C99_006366. PMID 1976071, 9321523.
- ATP [cytosol] + H2O [cytosol] + 6'-beta-hydroxy-methyl-simvastatin-acid form [cytosol] => ADP [cytosol] + H+ [cytosol] + Pi [cytosol] + 6'-beta-hydroxy-methyl-simvastatin-acid form [extracellular]. efflux of 6-beta-hydroxy-methyl-simvastatin-acid into bile, no gene assigned. PMID 19482594, 16321621, 15497697. ISBN:9780071769396
- 6'-exomethylene-lovastatin lactone form [extracellular] <=> 6'-exomethylene-lovastatin lactone form [cytosol]. uptake of 6-exomethylene-lovastatin by hepatocytes, no gene assigned. PMID 16714062, 19785645.
- H2O + 6'-exomethylene-lovastatin lactone form => H+ + 6'-exomethylene-lovastatin-acid form in the cytosol. conversion of lactone form of 6-exomethylene-lovastatin to acid form (EC 3.1.1.2), encoded by V3C99_006365 or V3C99_006366. PMID 9929499, 15772423, 1929403.
- ATP [cytosol] + H2O [cytosol] + 6'-exomethylene-lovastatin-acid form [cytosol] => ADP [cytosol] + H+ [cytosol] + Pi [cytosol] + 6'-exomethylene-lovastatin-acid form [extracellular]. release of 6-exomethylene-lovastatin-acid form into bile, encoded by V3C99_006669 or V3C99_010198.
- 6'-exomethylene-lovastatin-acid form [endoplasmic reticulum] <=> 6'-exomethylene-lovastatin-acid form [cytosol]. 6MELVACIDitr, no gene assigned.
- 6'-exomethylene-lovastatin lactone form [endoplasmic reticulum] <=> 6'-exomethylene-lovastatin lactone form [cytosol]. 6MELVSTitr, no gene assigned.
- 6-hydroxy-fluvastatin-glucuronide [cytosol] <=> 6-hydroxy-fluvastatin-glucuronide [extracellular]. exit of 6-hydroxy-fluvastatin-glucuronide into hepatic vein for excretion in urine, no gene assigned. PMID 8104114, 11368292.
- ATP [cytosol] + H2O [cytosol] + 6-hydroxy-fluvastatin [cytosol] => ADP [cytosol] + H+ [cytosol] + Pi [cytosol] + 6-hydroxy-fluvastatin [extracellular]. efflux of 6-hydroxy-fluvastatin into bile for excretion into faeces, no gene assigned. PMID 16046661, 16026004, 11368292. ISBN:9780071769396
- UDP-glucuronate + 7-beta-OH-gliclazide => H+ + UDP + 7-beta-OH-gliclazide-glucuronide in the endoplasmic reticulum. glucuronidation of 7-beta-OH-gliclazide-glucuronide in hepatocytes, no gene assigned. PMID 3984386.
- 7-beta-OH-gliclazide-glucuronide [endoplasmic reticulum] <=> 7-beta-OH-gliclazide-glucuronide [cytosol]. 7BHGLZGLCitr, no gene assigned.
- ATP [cytosol] + H2O [cytosol] + 7-beta-OH-gliclazide-glucuronide [cytosol] => ADP [cytosol] + H+ [cytosol] + Pi [cytosol] + 7-beta-OH-gliclazide-glucuronide [extracellular]. excretion of 7-beta-OH-gliclazide-glucuronide into bile, no gene assigned. PMID 1794262.
- 7-beta-OH-gliclazide-glucuronide [cytosol] <=> 7-beta-OH-gliclazide-glucuronide [extracellular]. excretion of 7-beta-OH-gliclazide-glucuronide into hepatic vein, no gene assigned. PMID 8825191.
- H+ + NADPH + O2 + 3-alpha-iso-pravastatin => H2O + NADP+ + 7-hydroxy-3-alpha-iso-pravastatin in the endoplasmic reticulum. oxidation of 3-alpha-iso-pravastatin to 7-hydroxy-3-alpha-iso-pravastatin in hepatocytes (EC 1.14.13.-), encoded by V3C99_008127. PMID 9929499, 1680649, 9804052, 11192474.
- 7-hydroxy-3-alpha-iso-pravastatin [endoplasmic reticulum] <=> 7-hydroxy-3-alpha-iso-pravastatin [cytosol]. 7HPVSitr, no gene assigned.
- ATP [cytosol] + H2O [cytosol] + 7-hydroxy-3-alpha-iso-pravastatin [cytosol] => ADP [cytosol] + H+ [cytosol] + Pi [cytosol] + 7-hydroxy-3-alpha-iso-pravastatin [extracellular]. efflux of 7-hydroxy-3-alpha-iso-pravastatin into bile, encoded by V3C99_006669 or V3C99_010198. PMID 16714062, 17177112.
- 7-hydroxy-3-alpha-iso-pravastatin [cytosol] <=> 7-hydroxy-3-alpha-iso-pravastatin [extracellular]. exit of 7-hydroxy-3-alpha-iso-pravastatin into hepatic vein, no gene assigned. PMID 1680649, 11192473, 9804052, 16714062, 18563955.
- H+ [extracellular] + allopurinol [extracellular] => H+ [cytosol] + allopurinol [cytosol]. uptake of allopurinol by the enterocytes, encoded by V3C99_013328. PMID 17655371.
- H2O + O2 + allopurinol => H2O2 + oxypurinol in the cytosol. oxidation of allopurinol to oxypurinol in hepatocytes (EC 1.17.3.2, 1.2.3.1), encoded by V3C99_007776. PMID 17655371.
- oxypurinol + udp-ribose => H+ + UDP + oxypurinol-1-riboside in the cytosol. conjugation of oxypurinol to oxypurinol-1-riboside, no gene assigned. PMID 17655371. ISBN:9780748760114
- oxypurinol-1-riboside [cytosol] <=> oxypurinol-1-riboside [extracellular]. release of oxypurinol-1-riboside into hepatic vein, no gene assigned. PMID 17655371.
- oxypurinol + udp-ribose => H+ + UDP + oxypurinol-7-riboside in the cytosol. conjugation of oxypurinol to oxypurinol-7-riboside, no gene assigned. PMID 17655371. ISBN:9780748760114
- oxypurinol-7-riboside [cytosol] <=> oxypurinol-7-riboside [extracellular]. release of oxypurinol-7-riboside into hepatic vein, no gene assigned. PMID 17655371.
- H+ [cytosol] + oxypurinol [cytosol] <=> H+ [extracellular] + oxypurinol [extracellular]. release of oxypurinol into portal blood, no gene assigned. PMID 17655371.
- Na+ [extracellular] + allopurinol [extracellular] => Na+ [cytosol] + allopurinol [cytosol]. uptake of allopurinol by the enterocytes, encoded by V3C99_013328. PMID 14625347, 17722647.
- AM1Ac (cyclosporine) [cytosol] <=> AM1Ac (cyclosporine) [extracellular]. efflux of AM1Ac-cyclosporine into hepatic vein, no gene assigned. PMID 1788988, 8361996, 8595701, 3276417. https://link.springer.com/chapter/10.1007/978-1-4419-0840-7_2
- ATP [cytosol] + H2O [cytosol] + AM1c-glucuronide (cyclosporine) [cytosol] => ADP [cytosol] + H+ [cytosol] + Pi [cytosol] + AM1c-glucuronide (cyclosporine) [extracellular]. efflux of AM1c-glucuronide into bile, no gene assigned. PMID 8361996, 8595701, 3276417, 1788988. https://link.springer.com/chapter/10.1007/978-1-4419-0840-7_2
- S-carboxy ibuprofen glucuronide [cytosol] <=> S-carboxy ibuprofen glucuronide [extracellular]. release of S-carboxy ibuprofen glucuronide into hepatic vein, no gene assigned. PMID 9515184.
- R-carboxy ibuprofen [cytosol] <=> R-carboxy ibuprofen [extracellular]. release of R-carboxy ibuprofen into hepatic vein, no gene assigned. PMID 9515184.
- S-carboxy ibuprofen [cytosol] <=> S-carboxy ibuprofen [extracellular]. release of S-carboxy ibuprofen into hepatic vein, no gene assigned. PMID 9515184.
- O2 + Methyl-hydroxy-gliclazide => H+ + H2O + carboxy-gliclazide in the endoplasmic reticulum. oxidation of methyl-hydroxy-gliclazide to carboxy-gliclazide in hepatocytes, no gene assigned. PMID 18204476, 1794262, 17517049, 8825191, 3984386.
- carboxy-gliclazide [endoplasmic reticulum] <=> carboxy-gliclazide [cytosol]. CRGLZitr, no gene assigned.
- ATP [cytosol] + H2O [cytosol] + carboxy-gliclazide [cytosol] => ADP [cytosol] + H+ [cytosol] + Pi [cytosol] + carboxy-gliclazide [extracellular]. excretion of carboxy-gliclazide into bile, no gene assigned. PMID 1794262.
- carboxy-gliclazide [cytosol] <=> carboxy-gliclazide [extracellular]. excretion of carboxy-gliclazide into hepatic vein, no gene assigned. PMID 8825191.
- H+ + H2O + SAH + cerivastatin-M31 => SAM + cerivastatin-M23 in the cytosol. de-lactonization of cerivastatin-M31 to cerivastatin-M23 in hepatocytes, no gene assigned. PMID 9172950, 11950779, 15801541.
- cerivastatin-M23 [cytosol] <=> cerivastatin-M23 [extracellular]. exit of cerivastatin-M23 into hepatic vein, no gene assigned. PMID 10976657.
- deoxy-fluvastatin-dinor [cytosol] <=> deoxy-fluvastatin-dinor [extracellular]. exit of deoxy-fluvastatin-dinor into hepatic vein for excretion in urine, no gene assigned. PMID 8104114, 11368292.
- ATP [cytosol] + H2O [cytosol] + N-desisopropyl-fluvastatin [cytosol] => ADP [cytosol] + H+ [cytosol] + Pi [cytosol] + N-desisopropyl-fluvastatin [extracellular]. efflux of N-desisopropyl-fluvastatin into bile for excretion into faeces, no gene assigned. PMID 16046661, 16026004, 11368292. ISBN:9780071769396
- ATP [cytosol] + H2O [cytosol] + 31-O-Desmethyl,19-Hydroxy,37, 39-Epoxy-tacrolimus [cytosol] => ADP [cytosol] + H+ [cytosol] + Pi [cytosol] + 31-O-Desmethyl,19-Hydroxy,37, 39-Epoxy-tacrolimus [extracellular]. efflux of 31-O-Desmethyl,19-Hydroxy,37, 39-Epoxy-tacrolimus into bile, no gene assigned. PMID 10348790, 17965516, 12190331, 7534100.
- 31-O-Desmethyl,19-Hydroxy,37, 39-Epoxy-tacrolimus [cytosol] => 31-O-Desmethyl,19-Hydroxy,37, 39-Epoxy-tacrolimus [extracellular]. exit of 31-O-Desmethyl,19-Hydroxy,37, 39-Epoxy-tacrolimus into hepatic vein, no gene assigned. PMID 10348790, 17965516, 12190331, 7534100.
- des-isopropyl-dihydro-fluvastatin-tetranor-glucuronide [cytosol] <=> des-isopropyl-dihydro-fluvastatin-tetranor-glucuronide [extracellular]. exit of des-isopropyl-dihydro-fluvastatin-tetranor-glucuronide into hepatic vein for excretion in urine, no gene assigned. PMID 8104114, 11368292.
- des-isopropyl-dihydro-fluvastatin-tetranor [cytosol] <=> des-isopropyl-dihydro-fluvastatin-tetranor [extracellular]. exit of des-isopropyl-dihydro-fluvastatin-tetranor into hepatic vein for excretion in urine, no gene assigned. PMID 8104114, 11368292.
- ATP [cytosol] + H2O [cytosol] + fluvastatin [cytosol] => ADP [cytosol] + H+ [cytosol] + Pi [cytosol] + fluvastatin [extracellular]. efflux of fluvastatin into bile for excretion into faeces, no gene assigned. PMID 16046661, 16026004, 11368292. ISBN:9780071769396
- fluvastatin [cytosol] <=> fluvastatin [extracellular]. efflux of fluvastatin from enterocytes into portal blood, no gene assigned. PMID 11368292.
- ATP [cytosol] + H2O [cytosol] + glucuronide-conjugate of 3-methoxy-acetaminophen [cytosol] => ADP [cytosol] + H+ [cytosol] + Pi [cytosol] + glucuronide-conjugate of 3-methoxy-acetaminophen [extracellular]. efflux of glucuronide-conjugate of 3-methoxy-acetaminophen into hepatic vein, no gene assigned. PMID 1026559, 11215692.
- ATP [cytosol] + H2O [cytosol] + glucuronide-thiomethyl-acetaminophen conjugate [cytosol] => ADP [cytosol] + H+ [cytosol] + Pi [cytosol] + glucuronide-thiomethyl-acetaminophen conjugate [extracellular]. efflux of glucuronide-thiomethyl-acetaminophen conjugate into hepatic vein, no gene assigned. PMID 1026559, 11215692.
- urate [cytosol] + ibuprofen-R [extracellular] <=> urate [extracellular] + ibuprofen-R [cytosol]. uptake of ibuprofen-R into hepatocytes, no gene assigned. PMID 9918568, 21389119, 10462545, 18309312, 12883891.
- urate [cytosol] + ibuprofen-S [extracellular] <=> urate [extracellular] + ibuprofen-S [cytosol]. uptake of ibuprofen-S into hepatocytes, no gene assigned. PMID 9918568, 21389119, 10462545, 18309312, 12883891.
- ATP [cytosol] + H2O [cytosol] + ibuprofen-S [cytosol] => ADP [cytosol] + H+ [cytosol] + Pi [cytosol] + ibuprofen-S [extracellular]. biliary excretion of ibuprofen from hepatocytes, no gene assigned. PMID 20032540.
- ibuprofen-S [extracellular] <=> ibuprofen-S [cytosol]. passive diffusion of ibuprofen_S, no gene assigned. PMID 20726987.
- ibuprofen-S [cytosol] <=> ibuprofen-S [endoplasmic reticulum]. IBUP_Sitr, no gene assigned.
- UDP-glucuronate + ibuprofen-S => UDP + ibuprofen acyl glucuronide in the endoplasmic reticulum. glucuronidation of ibuprofen in hepatocytes (EC 2.4.1.17), encoded by V3C99_007068 or V3C99_007540 or V3C99_012650 or V3C99_012940 or V3C99_012941. PMID 21862693, 11154740, 10836148, 20926620.
- ibuprofen acyl glucuronide [endoplasmic reticulum] <=> ibuprofen acyl glucuronide [cytosol]. IBUPGLUCitr, no gene assigned.
- ibuprofen acyl glucuronide [extracellular] <=> ibuprofen acyl glucuronide [cytosol]. uptake of ibuprofen acyl glucuronide into hepatocytes, no gene assigned.
- ATP [cytosol] + H2O [cytosol] + ibuprofen acyl glucuronide [cytosol] => ADP [cytosol] + H+ [cytosol] + Pi [cytosol] + ibuprofen acyl glucuronide [extracellular]. release of iboprofen acyl glucuronides into the portal blood, no gene assigned. PMID 19889793.
- H+ + NADPH + O2 + ibuprofen-S => H2O + NADP+ + 2-hydroxy-S-ibuprofen in the endoplasmic reticulum. oxidation of S-ibuprofen to 2-hydroxy-ibuprofen in heaptocytes (EC 1.14.13.-, 1.14.14.1), encoded by V3C99_008127. PMID 9296349, 12296989, 18787056.
- UDP-glucuronate + 2-hydroxy-S-ibuprofen => UDP + 2-hydroxy S-ibuprofen-glucuronide in the endoplasmic reticulum. glucuronidation of S-2-hydroxy ibuprofen (EC 2.4.1.17), encoded by V3C99_007068 or V3C99_007540 or V3C99_012650 or V3C99_012940 or V3C99_012941. PMID 9515184.
- 2-hydroxy S-ibuprofen-glucuronide [endoplasmic reticulum] <=> 2-hydroxy S-ibuprofen-glucuronide [cytosol]. 2HIBUPGLUC_Sitr, no gene assigned.
- 2-hydroxy S-ibuprofen-glucuronide [cytosol] <=> 2-hydroxy S-ibuprofen-glucuronide [extracellular]. release of 2-hydroxy S-ibuprofen-glucuronide into hepatic vein, no gene assigned. PMID 9515184.
- 2-hydroxy-S-ibuprofen [endoplasmic reticulum] <=> 2-hydroxy-S-ibuprofen [cytosol]. 2HIBUP_Sitr, no gene assigned.
- 2-hydroxy-S-ibuprofen [cytosol] <=> 2-hydroxy-S-ibuprofen [extracellular]. release of S-2-hydroxy-ibuprofen into hepatic vein, no gene assigned. PMID 9515184.
- H+ + NADPH + O2 + ibuprofen-S => H2O + NADP+ + 3-hydroxy S-ibuprofen in the endoplasmic reticulum. oxidation of S-ibuprofen to 3-hydroxy-ibuprofen in heaptocytes (EC 1.14.13.-, 1.14.14.1), encoded by V3C99_008127. PMID 9296349, 18787056.
- UDP-glucuronate + 3-hydroxy S-ibuprofen => UDP + 3-hydroxy S-ibuprofen-glucuronide in the endoplasmic reticulum. glucuronidation of S-3-hydroxy ibuprofen (EC 2.4.1.17), encoded by V3C99_007068 or V3C99_007540 or V3C99_012650 or V3C99_012940 or V3C99_012941. PMID 9515184.
- 3-hydroxy S-ibuprofen-glucuronide [endoplasmic reticulum] <=> 3-hydroxy S-ibuprofen-glucuronide [cytosol]. 3HIBUPGLUC_Sitr, no gene assigned.
- 3-hydroxy S-ibuprofen-glucuronide [cytosol] <=> 3-hydroxy S-ibuprofen-glucuronide [extracellular]. release of 3-hydroxy S-ibuprofen-glucuronide into hepatic vein, no gene assigned. PMID 9515184.
- 3-hydroxy S-ibuprofen [endoplasmic reticulum] <=> 3-hydroxy S-ibuprofen [cytosol]. 3HIBUP_Sitr, no gene assigned.
- 3-hydroxy S-ibuprofen [cytosol] <=> 3-hydroxy S-ibuprofen [extracellular]. release of S-3-hydroxy-ibuprofen into hepatic vein, no gene assigned. PMID 9515184.
- ATP + CoA + ibuprofen-R => AMP + PPi + ibuprofen-CoA-R form in the cytosol. thioesterification of ibuprofen_R in hepatocytes (EC 6.2.1.3), encoded by V3C99_008910. PMID 10725307, 1859831, 8381432, 18988084.
- ibuprofen-CoA-R form <=> ibuprofen-CoA-S form in the cytosol. chiral conversion of R to S form of iburpofen in hepatocytes (EC 5.1.99.4), encoded by V3C99_007607. PMID 8381432, 19949916.
- H2O + ibuprofen-CoA-S form => CoA + H+ + ibuprofen-S in the cytosol. hydrolysis of ibuprofen-CoA in hepatocytes (EC 3.1.2.2, 3.1.2.27, 3.1.2.-), encoded by V3C99_013654 or V3C99_015552 or V3C99_017659. PMID 9299485.
- taurine + ibuprofen-CoA-S form => CoA + H+ + taurine conjugate of S-ibuprofen in the cytosol. taurine conjugation of S-ibuprofen, no gene assigned.
- taurine conjugate of S-ibuprofen [cytosol] <=> taurine conjugate of S-ibuprofen [extracellular]. release of taurine conjugate of S-ibuprofen into hepatic vein, no gene assigned. PMID 9515184.
- ibuprofen-R [extracellular] <=> ibuprofen-R [cytosol]. passive diffusion of ibuprofen_R, no gene assigned. PMID 20726987.
- ibuprofen-R [cytosol] <=> ibuprofen-R [endoplasmic reticulum]. IBUP_Ritr, no gene assigned.
- H+ + NADPH + O2 + ibuprofen-R => H2O + NADP+ + 2-hydroxy-R-ibuprofen in the endoplasmic reticulum. oxidation of R-ibuprofen to 2-hydroxy-ibuprofen in heaptocytes (EC 1.14.13.-, 1.14.14.1), encoded by V3C99_008127. PMID 9296349, 18787056.
- 2-hydroxy-R-ibuprofen [endoplasmic reticulum] <=> 2-hydroxy-R-ibuprofen [cytosol]. 2HIBUP_Ritr, no gene assigned.
- 2-hydroxy-R-ibuprofen [cytosol] <=> 2-hydroxy-R-ibuprofen [extracellular]. release of R-2-hydroxy-ibuprofen into hepatic vein, no gene assigned. PMID 9515184.
- H+ + NADPH + O2 + ibuprofen-R => H2O + NADP+ + 3-hydroxy R-ibuprofen in the endoplasmic reticulum. oxidation of R-ibuprofen to 3-hydroxy-ibuprofen in heaptocytes (EC 1.14.13.-, 1.14.14.1), encoded by V3C99_008127. PMID 9296349, 18787056.
- 3-hydroxy R-ibuprofen [endoplasmic reticulum] <=> 3-hydroxy R-ibuprofen [cytosol]. 3HIBUP_Ritr, no gene assigned.
- 3-hydroxy R-ibuprofen [cytosol] <=> 3-hydroxy R-ibuprofen [extracellular]. release of R-3-hydroxy-ibuprofen into hepatic vein, no gene assigned. PMID 9515184.
- Losartan-E3174/ losartan-M6 [extracellular] <=> Losartan-E3174/ losartan-M6 [cytosol]. uptake of Losartan-E3174 into hepatocytes via diffusion, no gene assigned. PMID 16029066.
- chloride [cytosol] + Losartan-E3174/ losartan-M6 [extracellular] <=> chloride [extracellular] + Losartan-E3174/ losartan-M6 [cytosol]. uptake of Losartan-E3174 into hepatocytes, no gene assigned. PMID 12024214.
- chloride [cytosol] + Losartan-N2-glucuronide / Losartan-M7 [extracellular] <=> chloride [extracellular] + Losartan-N2-glucuronide / Losartan-M7 [cytosol]. uptake of Losartan-N2-glucuronide / Losartan-M7 into hepatocytes, no gene assigned. PMID 12024214.
- chloride [cytosol] + Losartan [extracellular] <=> chloride [extracellular] + Losartan [cytosol]. uptake of losartan via antiport into enterocytes, no gene assigned. PMID 12024214.
- chloride [extracellular] + Torasemide-M1 [cytosol] <=> chloride [cytosol] + Torasemide-M1 [extracellular]. efflux of Torasemide-M1 into hepatic vein, no gene assigned. PMID 9474471. https://link.springer.com/chapter/10.1007/978-1-4419-0840-7_2
- chloride [extracellular] + Torasemide-M3 [cytosol] <=> chloride [cytosol] + Torasemide-M3 [extracellular]. efflux of Torasemide-M3 into hepatic vein, no gene assigned. PMID 9474471. https://link.springer.com/chapter/10.1007/978-1-4419-0840-7_2
- chloride [extracellular] + Torasemide-M5 [cytosol] <=> chloride [cytosol] + Torasemide-M5 [extracellular]. efflux of Torasemide-M5 into hepatic vein, no gene assigned. PMID 9474471. https://link.springer.com/chapter/10.1007/978-1-4419-0840-7_2
- chloride [extracellular] + Torasemide [cytosol] <=> chloride [cytosol] + Torasemide [extracellular]. efflux of Torasemide into hepatic vein, no gene assigned. PMID 9474471. https://link.springer.com/chapter/10.1007/978-1-4419-0840-7_2
- HCO3- [cytosol] + Torasemide [extracellular] <=> HCO3- [extracellular] + Torasemide [cytosol]. uptake of torasemide into enterocytes via antiport, no gene assigned. https://link.springer.com/chapter/10.1007/978-1-4419-0840-7_2
- HCO3- [cytosol] + pitavastatin [extracellular] <=> HCO3- [extracellular] + pitavastatin [cytosol]. uptake of pitavastatin by enterocytes, encoded by V3C99_014582. https://link.springer.com/chapter/10.1007/978-1-4419-0840-7_2
- HCO3- [cytosol] + rosuvastatin [extracellular] <=> HCO3- [extracellular] + rosuvastatin [cytosol]. uptake of rosuvastatin by enterocytes, encoded by V3C99_014582. https://link.springer.com/chapter/10.1007/978-1-4419-0840-7_2
- rosuvastatin [cytosol] <=> rosuvastatin [extracellular]. exit of rosuvastatin into hepatic vein, no gene assigned. PMID 11256847, 14693307.
- rosuvastatin [cytosol] <=> rosuvastatin [endoplasmic reticulum]. RSVitr, no gene assigned.
- 2 UDP-glucuronate + rosuvastatin => 2 UDP + rosuvastatin-glucuronide in the endoplasmic reticulum. glucuronidation of rosuvastatin in hepatocytes, no gene assigned. PMID 14693307, 11256847, 22108655.
- rosuvastatin-glucuronide => 2 glucuronate + rosuvastatin-5S-lactone in the endoplasmic reticulum. spontaneous conversion to rosuvastatin-5S-lactone in hepatocytes, no gene assigned. PMID 14693307, 11256847, 22108655, 11950779, 15801541.
- rosuvastatin-5S-lactone [cytosol] <=> rosuvastatin-5S-lactone [endoplasmic reticulum]. RSVLACitr, no gene assigned.
- 2 H2O + rosuvastatin-glucuronide => 2 glucuronate + 2 H+ + rosuvastatin in the endoplasmic reticulum. beta-glucuronidase of rosuvastatin-glucuronide in hepatocytes, no gene assigned. PMID 14693307, 11256847, 22108655, 11950779, 15801541.
- pitavastatin [cytosol] <=> pitavastatin [extracellular]. efflux of pitavastatin from enterocytes into portal blood, no gene assigned. PMID 17721009, 17657716, 17086094.
- pitavastatin [cytosol] <=> pitavastatin [endoplasmic reticulum]. PTVSTitr, no gene assigned.
- 2 UDP-glucuronate + pitavastatin => 2 UDP + pitavastatin-glucuronide in the endoplasmic reticulum. glucuronidation of pitavastatin in hepatocytes (EC 2.4.1.17), encoded by V3C99_007068 or V3C99_007069 or V3C99_007540 or V3C99_012650 or V3C99_012940 or V3C99_012941. PMID 12519692, 15801541, 11950779.
- pitavastatin-glucuronide => 2 glucuronate + pitavastatin-lactone in the endoplasmic reticulum. spontaneous conversion of glucuronide to lactone form of pitavastatin in hepatocytes, no gene assigned. PMID 12519692, 15801541, 11950779.
- 2 H2O + pitavastatin-lactone => 2 H+ + pitavastatin in the endoplasmic reticulum. hydrolysis of latone to free acid form of pitavastatin in hepatocytes (EC 3.1.1.2), encoded by V3C99_006365 or V3C99_006366. PMID 12519692, 15801541, 11950779.
- O2 + pitavastatin => 2 H2O + pitavastatin-M3 in the endoplasmic reticulum. oxidation of pitavastatin to pitavastatin-M3 in hepatocytes (EC 1.14.13.-), encoded by V3C99_008127. PMID 12519692, 10077432.
- pitavastatin-M3 [cytosol] <=> pitavastatin-M3 [endoplasmic reticulum]. PTVSTM3itr, no gene assigned.
- pitavastatin-lactone [endoplasmic reticulum] <=> pitavastatin-lactone [cytosol]. PTVSTLACitr, no gene assigned.
- pitavastatin-lactone [cytosol] <=> pitavastatin-lactone [extracellular]. exit of pravastatin-lactone into hepatic vein, no gene assigned. PMID 12519692, 22356292.
- Torasemide [extracellular] <=> Torasemide [cytosol]. uptake of torasemide into enterocytes via diffusion, no gene assigned.
- Torasemide [cytosol] <=> Torasemide [endoplasmic reticulum]. TMDitr, no gene assigned.
- H+ + NADPH + O2 + Torasemide => H2O + NADP+ + Torasemide-M3 in the endoplasmic reticulum. hydroxylation of torasemide to torasemide-M3 in hepatocytes, no gene assigned. PMID 7891318, 9474471, 15592327, 16969365, 19442083.
- Torasemide-M3 [cytosol] <=> Torasemide-M3 [endoplasmic reticulum]. TMDM3itr, no gene assigned.
- ATP [cytosol] + H2O [cytosol] + Losartan [cytosol] => ADP [cytosol] + H+ [cytosol] + Pi [cytosol] + Losartan [extracellular]. efflux of losartan by P-gp from the enterocytes into lumen (EC 3.6.3.44), encoded by V3C99_006669 or V3C99_010198. PMID 20103563.
- Losartan [extracellular] <=> Losartan [cytosol]. uptake of losartan via diffusion into enterocytes, no gene assigned. PMID 10725273, 18824524.
- Losartan [cytosol] <=> Losartan [endoplasmic reticulum]. LSTNitr, no gene assigned.
- O2 + Losartan => H+ + H2O + Losartan-E3174/ losartan-M6 in the endoplasmic reticulum. oxidation of losartan to active metabolite EXP3174 (M6) in hepatocytes (EC 1.14.13.-), encoded by V3C99_008127. PMID 16029066, 7736913, 1352222, 8529329, 7736926, 11408373.
- UDP-glucuronate + Losartan-E3174/ losartan-M6 => UDP + Losartan-M4 (glucuronide derivative) in the endoplasmic reticulum. glucuronidation of losartan-M6 to losartan-M4 in hepatocytes, no gene assigned. PMID 16029066, 1352222, 18378273.
- Losartan-M4 (glucuronide derivative) [cytosol] <=> Losartan-M4 (glucuronide derivative) [endoplasmic reticulum]. LSTNM4itr, no gene assigned.
- Losartan-E3174/ losartan-M6 [endoplasmic reticulum] <=> Losartan-E3174/ losartan-M6 [cytosol]. LST4EXPitr, no gene assigned.
- UDP-glucuronate + Losartan => UDP + Losartan-N1-glucuronide in the endoplasmic reticulum. formation of losartan-N1-glucuronide in hepatocytes (EC 2.4.1.17), encoded by V3C99_007068 or V3C99_007540. PMID 18378273.
- Losartan-N1-glucuronide [cytosol] <=> Losartan-N1-glucuronide [endoplasmic reticulum]. LSTN1GLUCitr, no gene assigned.
- H+ + NADPH + O2 + Losartan => H2O + NADP+ + Losartan-M1 in the endoplasmic reticulum. oxidation of losartan to Losartan-M1 in hepatocytes (EC 1.14.13.-), encoded by V3C99_008127. PMID 16029066, 1352222, 18378273.
- Losartan-M1 [cytosol] <=> Losartan-M1 [endoplasmic reticulum]. LSTNM1itr, no gene assigned.
- H+ + NADPH + O2 + Losartan => H2O + NADP+ + Losartan-M2 in the endoplasmic reticulum. oxidation of losartan to Losartan-M2 in hepatocytes (EC 1.14.13.-), encoded by V3C99_008127. PMID 16029066, 1352222, 18378273.
- Losartan-M2 [cytosol] <=> Losartan-M2 [endoplasmic reticulum]. LSTNM2itr, no gene assigned.
- H+ + NADPH + O2 + Losartan => H2O + NADP+ + Losartan-M5 in the endoplasmic reticulum. oxidation of losartan to Losartan-M5 in hepatocytes (EC 1.14.13.-), encoded by V3C99_008127. PMID 16029066, 1352222, 18378273.
- Losartan-M5 [cytosol] <=> Losartan-M5 [endoplasmic reticulum]. LSTNM5itr, no gene assigned.
- UDP-glucuronate + Losartan => UDP + Losartan-N2-glucuronide / Losartan-M7 in the endoplasmic reticulum. glucuronidation of losartan to losartan-M7/Losartan-N2-glucuronide in hepatocytes (EC 2.4.1.17), encoded by V3C99_007068 or V3C99_007069 or V3C99_007540 or V3C99_012650 or V3C99_012940 or V3C99_012941. PMID 16029066, 1352222, 18378273.
- Losartan-N2-glucuronide / Losartan-M7 [endoplasmic reticulum] <=> Losartan-N2-glucuronide / Losartan-M7 [cytosol]. LSTNM7itr, no gene assigned.
- Losartan-N2-glucuronide / Losartan-M7 [extracellular] <=> Losartan-N2-glucuronide / Losartan-M7 [cytosol]. uptake of Losartan-N2-glucuronide / Losartan-M7 into hepatocytes via diffusion, no gene assigned. PMID 16029066.
- Losartan-N1-glucuronide [cytosol] <=> Losartan-N1-glucuronide [extracellular]. efflux of Losartan-N1-glucuronide into hepatic vein, no gene assigned. PMID 9918907, 16029066, 9518174, 1352222.
- Losartan-M1 [cytosol] <=> Losartan-M1 [extracellular]. efflux of Losartan-M1 into hepatic vein, no gene assigned. PMID 9918907, 16029066, 9518174, 1352222.
- Losartan-M2 [cytosol] <=> Losartan-M2 [extracellular]. efflux of Losartan-M2 into hepatic vein, no gene assigned. PMID 9918907, 16029066, 9518174, 1352222.
- Losartan-M4 (glucuronide derivative) [cytosol] <=> Losartan-M4 (glucuronide derivative) [extracellular]. efflux of Losartan-M4 (glucuronide derivative) into hepatic vein, no gene assigned. PMID 9918907, 16029066, 9518174, 1352222.
- Losartan-M5 [cytosol] <=> Losartan-M5 [extracellular]. efflux of Losartan-M5 into hepatic vein, no gene assigned. PMID 9918907, 16029066, 9518174, 1352222.
- NADP+ + nifedipine => H+ + NADPH + Nitropyridine metabolite of nifedipine in the cytosol. oxidation of nifepine to nitropyridine metabolite in hepatocytes, no gene assigned. PMID 3203042, 12814972, 3609112.
- Nitropyridine metabolite of nifedipine [cytosol] <=> Nitropyridine metabolite of nifedipine [extracellular]. exit of nitropyridine metabolite of nifedipine into portal vein, no gene assigned. PMID 3203042.
- Nitropyridine metabolite of nifedipine [cytosol] <=> Nitropyridine metabolite of nifedipine [endoplasmic reticulum]. NFDNPYitr, no gene assigned.
- SAH + Nitropyridine metabolite of nifedipine => SAM + acid metabolite of nifedipine in the endoplasmic reticulum. demethylation of nitropyridine metabolite of nifedipine in hepatocytes, no gene assigned. PMID 3203042, 12814972, 3609112.
- H+ + NADPH + O2 + acid metabolite of nifedipine => H2O + NADP+ + hydroxy metabolite of nifedipine in the endoplasmic reticulum. oxidation of acid metabolite of nifedipine in hepatocytes (EC 1.14.13.-, 1.14.14.1), encoded by V3C99_008127. PMID 3203042, 12814972, 3609112.
- hydroxy metabolite of nifedipine [endoplasmic reticulum] <=> hydroxy metabolite of nifedipine [cytosol]. NFDOHitr, no gene assigned.
- H+ + hydroxy metabolite of nifedipine <=> H2O + lactone form of nifedipine in the cytosol. lactonization of hydroxy metabolite of nifedipine in hepatocytes, no gene assigned. PMID 3203042, 12814972, 3609112.
- lactone form of nifedipine [cytosol] <=> lactone form of nifedipine [extracellular]. exit of lactone form of nifedipine into portal vein, no gene assigned. PMID 3203042.
- hydroxy metabolite of nifedipine [cytosol] <=> hydroxy metabolite of nifedipine [extracellular]. exit of hydroxy metabolite of nifedipine into portal vein, no gene assigned. PMID 3203042.
- acid metabolite of nifedipine [endoplasmic reticulum] <=> acid metabolite of nifedipine [cytosol]. NFDACitr, no gene assigned.
- acid metabolite of nifedipine [cytosol] <=> acid metabolite of nifedipine [extracellular]. exit of acid metabolite of nifedipine into portal vein, no gene assigned. PMID 3203042.
- 2 H2O + rosuvastatin-5S-lactone => 2 H+ + rosuvastatin in the cytosol. conversion of lactone to open acid form of rosuvastatin (EC 3.1.1.81), encoded by V3C99_006365 or V3C99_006366. PMID 14693307, 11256847, 22108655, 11950779, 15801541.
- ATP [cytosol] + H2O [cytosol] + sulphate-conjugate-acetaminophen [cytosol] => ADP [cytosol] + H+ [cytosol] + Pi [cytosol] + sulphate-conjugate-acetaminophen [extracellular]. efflux of acetaminophen-sulphate into hepatic vein, encoded by V3C99_017265. PMID 17640958.
- fluvastatin => threo-isomer of fluvastain in the cytosol. threo isomer formation of fluvastatin, no gene assigned. PMID 8104114.
- threo-isomer of fluvastain [cytosol] <=> threo-isomer of fluvastain [extracellular]. exit of threo-isomer of fluvastain into hepatic vein for excretion in urine, no gene assigned. PMID 8104114, 11368292.
- ATP [cytosol] + H2O [cytosol] + thiomethyl-sulphoxide-acetaminophen-glucuronide [cytosol] => ADP [cytosol] + H+ [cytosol] + Pi [cytosol] + thiomethyl-sulphoxide-acetaminophen-glucuronide [extracellular]. efflux of thiomethyl-sulphoxide-acetaminophen-glucuronide into hepatic vein, no gene assigned. PMID 1026559, 11215692.
- 1-hydroxy S-ibuprofen [endoplasmic reticulum] <=> 1-hydroxy S-ibuprofen [cytosol]. 1HIBUP_Sitr, no gene assigned.
- 1-hydroxy S-ibuprofen [cytosol] <=> 1-hydroxy S-ibuprofen [extracellular]. release of 1-hydroxy-ibuprofen into hepatic vein, no gene assigned. PMID 9515184.
- 3'-S-hydroxy-pravastatin-CoA [mitochondria] <=> 3'-S-hydroxy-pravastatin-CoA [cytosol]. 3HPVSCOAitm, no gene assigned.
- 3'-S-hydroxy-pravastatin-CoA [cytosol] <=> 3'-S-hydroxy-pravastatin-CoA [peroxisome]. 3HPVSCOAitx, no gene assigned.
- 2 CoA + FAD + 2 H2O + 2 NAD+ + O2 + 3'-S-hydroxy-pravastatin-CoA => 2 acetyl-CoA + 2 FADH2 + 2 H+ + 2 H2O2 + 2 NADH + 3'-S-hydroxy-pravastatin-tetranor-CoA in the peroxisome. beta oxidation of 3-S-hydroxy-pravastatin-CoA to tetranor-CoA in hepatocytes, peroxisomes (EC 1.3.3.6, 4.2.1.17, 1.1.1.35, 2.3.1.16), encoded by V3C99_004769. PMID 1680649.